A KEGG ortholog group

Reactions catalysed:
  Formate + NADP+ <=> CO2 + NADPH + H+ (R00134)

Pathways:
  Methane metabolism (map00680)
  Carbon fixation pathways in prokaryotes (map00720)
  Metabolic pathways (map01100)
  Microbial metabolism in diverse environments (map01120)
  Carbon metabolism (map01200)

Modules:
  Reductive acetyl-CoA pathway (Wood-Ljungdahl pathway) (M00377)

Functional classification:
  Enzymes > 1. Oxidoreductases > 1.17  Acting on CH or CH2 groups > 1.17.1  With NAD+ or NADP+ as acceptor > 1.17.1.10  formate dehydrogenase (NADP+)

Name of this ortholog: formate dehydrogenase (NADP+) beta subunit
KEGG ortholog K15022
Symbol: fdhB
EC: 1.17.1.10

Cross-references:
  GO: 0047899

References:
  Yamamoto I et al. Purification and properties of NADP-dependent formate dehydrogenase from Clostridium thermoaceticum, a tungsten-selenium-iron protein. J Biol Chem 258:1826-32 (1983) PMID:6822536
  Pierce E et al. The complete genome sequence of Moorella thermoacetica (f. Clostridium thermoaceticum). Environ Microbiol 10:2550-73 (2008) doi:10.1111/j.1462-2920.2008.01679.x
